a 5'-end (N(7)-methyl 5'-triphosphoguanosine)-adenosine in mRNA (cpd42926) in ModelSEED biochemistry

Formed in:
- S-Adenosyl-L-methionine + a 5'-end (5'-triphosphoguanosine)-adenosine in mRNA <=> S-Adenosyl-homocysteine + a 5'-end (N(7)-methyl 5'-triphosphoguanosine)-adenosine in mRNA (rxn54944)
Consumed in:
- S-Adenosyl-L-methionine + a 5'-end (N(7)-methyl 5'-triphosphoguanosine)-adenosine in mRNA <=> S-Adenosyl-homocysteine + H+ + a 5'-end (N(7)-methyl 5'-triphosphoguanosine)-(2'-O-methyl-adenosine) in mRNA (rxn54946)
- H2O + a 5'-end (N(7)-methyl 5'-triphosphoguanosine)-adenosine in mRNA <=> 2 H+ + 7-Methylguanosine 5'-diphosphate + a 5'-end phospho-adenosine in mRNA (rxn54948)